Apraclonidine hydrochloride (JAN/USP)
KEGG drug D01008
Also called: Iopidine (TN)

Properties
Formula: C9H10Cl2N4. HCl
Exact mass: 280.0049
Mol weight: 281.57

Efficacy
Antihypertensive (intraocular), alpha2-Adrenergic receptor agonist

Targets
ADRA2

Pathways of the targets
Neuroactive ligand-receptor interaction (hsa04080)

Class
Cardiovascular agent
DG01456  Adrenergic receptor agonist
DG01450  alpha-Adrenergic receptor agonist
DG01449  alpha2-Adrenergic receptor agonist
Ophthalmic agent
DG03201  Intraocular pressure lowering agent

Classification
Anatomical Therapeutic Chemical (ATC) classification > S SENSORY ORGANS > S01 OPHTHALMOLOGICALS > S01E ANTIGLAUCOMA PREPARATIONS AND MIOTICS > S01EA Sympathomimetics in glaucoma therapy > S01EA03 Apraclonidine
USP drug classification > Ophthalmic Agents > Intraocular Pressure Lowering Agents > Alpha-adrenergic Agonists, Ophthalmic > Apraclonidine
Therapeutic category of drugs in Japan > 1  Agents affecting nervous system and sensory organs > 13  Agents affecting sensory organs > 131  Ophthalmic agents > 1319  Others
Drug groups > Cardiovascular agent > DG01456  Adrenergic receptor agonist > DG01450  alpha-Adrenergic receptor agonist > DG01449  alpha2-Adrenergic receptor agonist > DG01130  Apraclonidine
Drug groups > Ophthalmic agent > DG03201  Intraocular pressure lowering agent > DG01130  Apraclonidine
Target-based classification of drugs > G Protein-coupled receptors > Rhodopsin family > Adrenaline > ADRA2

Comment
Therapeutic category: 1319
ATC code: S01EA03
Chemical structure group: DG01130
Product (DG01130): D01008<JP/US>

Cross-references
CAS: 73218-79-8
PubChem: 7848071
ChEBI: 2789
LigandBox: D01008
J-GLOBAL: J327.542F
